MNXR152020: UDP-glucose:limonin glucosyltransferase

Reaction: UDP + limonin 17-beta-D-glucoside = UDP-alpha-D-glucose + limonin
Not balanced or not checked.
Compounds:
- UDP (MNXM1102128; chebi:58223), C9H11N2O12P2, charge -3, SMILES O=C1C=CN([C@@H]2O[C@H](COP(=O)([O-])OP(=O)([O-])[O-])[C@@H](O)[C@H]2O)C(=O)N1
- limonin 17-beta-D-glucoside (MNXM3298; chebi:57626), C32H41O14, charge -1, SMILES CC1(C)O[C@H]2CC(=O)OC[C@]23[C@H]2CC[C@@](C)([C@@H](O[C@@H]4O[C@H](CO)[C@@H](O)[C@H](O)[C@H]4O)C4=COC=C4)[C@@]4(O[C@@H]4C(=O)[O-])[C@]2(C)C(=O)C[C@@H]13
- UDP-alpha-D-glucose (MNXM1364019; chebi:58885), C15H22N2O17P2, charge -2, SMILES O=C1C=CN([C@@H]2O[C@H](COP(=O)([O-])OP(=O)([O-])O[C@H]3O[C@H](CO)[C@@H](O)[C@H](O)[C@H]3O)[C@@H](O)[C@H]2O)C(=O)N1
- limonin (MNXM732269; chebi:16226), C26H30O8, charge 0, SMILES CC1(C)O[C@H]2CC(=O)OC[C@]23[C@H]2CC[C@@]4(C)[C@H](C5=COC=C5)OC(=O)[C@H]5O[C@]54[C@]2(C)C(=O)C[C@@H]13
EC numbers: 2.4.1.210 (limonoid glucosyltransferase)

The same reaction in each source database:
- KEGG R05325 (UDP-glucose:limonin glucosyltransferase): UDP-glucose + Limonin <=> Glucosyl-limonin + UDP
- ModelSEED rxn39496 (UDP-glucose:limonin glucosyltransferase): UDP-glucose + Evodin = UDP + Glucosyl-limonin
